MNXR164863: reaction in the MetaNetX namespace

Reaction: a 1-lysophosphatidylcholine (MNXM1108089) + an N-arachidonoyl-phosphatidylethanolamine (MNXM743956) = a phosphatidylethanolamine (MNXM734020) + a 1-arachidonoyl-2-acyl-sn-glycero-3-phosphocholine (MNXM743728)
Not balanced or not checked.
Compounds:
- a 1-lysophosphatidylcholine (MNXM1108089; metacycM:2-Acylglycero-Phosphocholines), C9H19NO7P*, charge 0, SMILES [*]C(=O)O[C@H](CO)COP(=O)([O-])OCC[N+](C)(C)C
- an N-arachidonoyl-phosphatidylethanolamine (MNXM743956; metacycM:N-arachidonoyl-PE), C27H41NO9P*2, charge -1, SMILES [*]C(=O)OC[C@H](COP(=O)([O-])OCCNC(=O)CCC/C=C\C/C=C\C/C=C\C/C=C\CCCCC)OC([*])=O
- a phosphatidylethanolamine (MNXM734020; metacycM:L-1-PHOSPHATIDYL-ETHANOLAMINE), C7H12NO8P*2, charge 0, SMILES [*]C(=O)OC[C@H](COP(=O)([O-])OCC[NH3+])OC([*])=O
- a 1-arachidonoyl-2-acyl-sn-glycero-3-phosphocholine (MNXM743728; metacycM:1-arachidonoyl-PC), C29H49NO8P*, charge 0, SMILES [*]C(=O)O[C@H](COC(=O)CCC/C=C\C/C=C\C/C=C\C/C=C\CCCCC)COP(=O)([O-])OCC[N+](C)(C)C
EC numbers: 2.3.1.M82

The same reaction in each source database:
- MetaCyc RXN-20503: a phosphatidylethanolamine + a 1-arachidonoyl-2-acyl-sn-glycero-3-phosphocholine => an N-arachidonoyl-phosphatidylethanolamine + a 1-lysophosphatidylcholine + H+
